LexA regulon
Clostridiales bacterium 1_7_47_FAA, RegPrecise 3

Biological process: SOS response
Effector: DNA damage
Regulator family: LexA
Regulator locus tag: Cbac1_010100027004
Regulog: LexA - Clostridia-3
Regulator type: Transcription factor
Regulation mode: repressor
Size: 11 genes in 6 operons
Method: comparative genomics reconstruction; positions are relative to the first gene's start codon

Regulated operons:
Operon umuC-BACPEC_01776
  Site: AAGAACAGATGTTCGA at -92 (score 5.1)
  umuC (Cbac1_010100003194): DNA polymerase V involved in DNA-repair
  BACPEC_01776 (Cbac1_010100003189): hypothetical protein
Operon recA-recX
  Site: GAGAACATTTGTTCGA at -29 (score 5.1)
  recA (Cbac1_010100010370): Recombination protein A
  recX (Cbac1_010100010365): regulatory protein RecX
Operon lexA
  Sites: CAGAACATGTGTTCTT at -143 (score 4.7); CAGAACACATGTTTGT at -105 (score 4.8)
  lexA (Cbac1_010100027004): SOS-response repressor and protease LexA (EC 3.4.21.88)
Operon COG4277-BACPEC_02112
  Sites: AAGAACAAATGTTCTG at -88 (score 5.1); ACAAACATATGTTCGA at -29 (score 5.5)
  COG4277 (Cbac1_010100001245): Predicted DNA-binding protein with the Helix-hairpin-helix motif
  BACPEC_02112 (Cbac1_010100001240): Uracil-DNA glycosylase, family 1
Operon GNAT-COG4422
  Site: AAGAACAAATGTTCTT at -74 (score 5.2)
  GNAT (Cbac1_010100017959): GCN5-related N-acetyltransferase
  COG4422 (Cbac1_010100017964): Bacteriophage protein gp37
Operon PS51257-unuC2
  Site: ACGAACATATGTTCCT at -43 (score 5.1)
  PS51257 (Cbac1_010100026399): hypothetical protein
  unuC2 (Cbac1_010100026404): DNA polymerase V involved in DNA-repair
